Carboxylated-Biotinylated-MadF-Proteins (cpd26674) in ModelSEED biochemistry

formula C17H26N4O5R2S, charge 0; SMILES *[NH2+][C@@H](CCCCNC(=O)CCCC[C@@H]1SC[C@H]2[C@@H]1NC(=O)N2C(=O)[O-])C(*)=O

Synonyms: [a carboxylated biotinylated MadF protein]; a carboxybiotinyl-[protein]; carboxybiotinyl-L-lysine residue

MetaCyc Carboxylated-Biotinylated-MadF-Proteins; ChEBI 83145

Formed in:
- Biotinylated-MadF-Proteins + Malonate-Decarboxylases-Malonyl-Form <=> Carboxylated-Biotinylated-MadF-Proteins + Malonate-Decarboxylases-Acetyl-Form (rxn25830, EC 2.1.3.10)
Consumed in:
- H+ [inside] + Na+ [inside] + Carboxylated-Biotinylated-MadF-Proteins [inside] <=> CO2 [inside] + Na+ [outside] + Biotinylated-MadF-Proteins [inside] (rxn25832, EC 4.3.99.2, 7.2.4.1)